zinc protoporphyrin (part 2 of 2)
Homo sapiens, Comparative Toxicogenomics Database, MeSH C017803

- zinc protoporphyrin inhibits the reaction [Curcumin inhibits the reaction [quinocetone results in increased expression of RELA mRNA]] (PMID 27375190)
- zinc protoporphyrin promotes the reaction [quinocetone results in increased expression of RELA mRNA] (PMID 27375190)
- [lead acetate co-treated with zinc protoporphyrin] results in decreased expression of RGCC mRNA (PMID 22839698)
- [lead acetate co-treated with zinc protoporphyrin] results in decreased expression of RSPH10B2 mRNA (PMID 22839698)
- [lead acetate co-treated with zinc protoporphyrin] results in increased expression of SCAF11 mRNA (PMID 22839698)
- [lead acetate co-treated with zinc protoporphyrin] results in decreased expression of SCAMP1 mRNA (PMID 22839698)
- [lead acetate co-treated with zinc protoporphyrin] results in decreased expression of SEC23B mRNA (PMID 22839698)
- [lead acetate co-treated with zinc protoporphyrin] results in decreased expression of SEL1L mRNA (PMID 22839698)
- zinc protoporphyrin inhibits the reaction [Fenofibrate results in increased expression of SIRT1 protein] (PMID 34520103)
- [lead acetate co-treated with zinc protoporphyrin] results in increased expression of SLC22A3 mRNA (PMID 22839698)
- [lead acetate co-treated with zinc protoporphyrin] results in increased expression of SLC35E1 mRNA (PMID 22839698)
- [lead acetate co-treated with zinc protoporphyrin] results in decreased expression of SMCR8 mRNA (PMID 22839698)
- [lead acetate co-treated with zinc protoporphyrin] results in increased expression of SND1-IT1 mRNA (PMID 22839698)
- [lead acetate co-treated with zinc protoporphyrin] results in decreased expression of SOD2 mRNA (PMID 22839698)
- [lead acetate co-treated with zinc protoporphyrin] results in increased expression of SPDYE9 mRNA (PMID 22839698)
- [lead acetate co-treated with zinc protoporphyrin] results in decreased expression of SPTBN1 mRNA (PMID 22839698)
- zinc protoporphyrin inhibits the reaction [cobaltiprotoporphyrin inhibits the reaction [TNF protein promotes the reaction [SRC protein binds to TNFRSF1A protein]]] (PMID 19608869)
- [lead acetate co-treated with zinc protoporphyrin] results in increased expression of SSBP3 mRNA (PMID 22839698)
- [lead acetate co-treated with zinc protoporphyrin] results in increased expression of ST3GAL1 mRNA (PMID 22839698)
- zinc protoporphyrin inhibits the reaction [Ozone results in increased phosphorylation of STAT1 protein] (PMID 19061877)
- [lead acetate co-treated with zinc protoporphyrin] results in increased expression of TAPT1-AS1 mRNA (PMID 22839698)
- zinc protoporphyrin inhibits the reaction [Cilostazol inhibits the reaction [Lipopolysaccharides results in increased expression of TNF protein]] (PMID 20131233)
- zinc protoporphyrin inhibits the reaction [Cilostazol results in decreased susceptibility to TNF protein] (PMID 21660147)
- zinc protoporphyrin inhibits the reaction [cobaltiprotoporphyrin inhibits the reaction [Lipopolysaccharides results in increased expression of TNF protein]] (PMID 20131233)
- zinc protoporphyrin inhibits the reaction [cobaltiprotoporphyrin inhibits the reaction [TNF protein results in increased expression of VCAM1 mRNA]] (PMID 19608869)
- zinc protoporphyrin inhibits the reaction [cobaltiprotoporphyrin inhibits the reaction [TNF protein results in increased expression of VCAM1 protein]] (PMID 19608869)
- [lead acetate co-treated with zinc protoporphyrin] results in increased expression of TNRC6A mRNA (PMID 22839698)
- [lead acetate co-treated with zinc protoporphyrin] results in increased expression of UBXN2A mRNA (PMID 22839698)
- [lead acetate co-treated with zinc protoporphyrin] results in increased expression of USP13 mRNA (PMID 22839698)
- [lead acetate co-treated with zinc protoporphyrin] results in increased expression of USP34 mRNA (PMID 22839698)
- [lead acetate co-treated with zinc protoporphyrin] results in decreased expression of USP3-AS1 mRNA (PMID 22839698)
- VDR gene polymorphism affects the abundance of zinc protoporphyrin (PMID 25963508)
- [lead acetate co-treated with zinc protoporphyrin] results in decreased expression of VPS33A mRNA (PMID 22839698)
- [lead acetate co-treated with zinc protoporphyrin] results in decreased expression of WSB2 mRNA (PMID 22839698)
- [lead acetate co-treated with zinc protoporphyrin] results in decreased expression of ZFYVE16 mRNA (PMID 22839698)
- [lead acetate co-treated with zinc protoporphyrin] results in increased expression of ZNF160 mRNA (PMID 22839698)
- [lead acetate co-treated with zinc protoporphyrin] results in increased expression of ZNF721 mRNA (PMID 22839698)
- [lead acetate co-treated with zinc protoporphyrin] results in increased expression of ZNF827 mRNA (PMID 22839698)

Effects on cell and tissue processes:
- zinc protoporphyrin promotes the reaction [olaquindox results in increased apoptotic process], in Hep G2 Cells (PMID 28757460)
- zinc protoporphyrin inhibits the reaction [kahweol inhibits the reaction [Hydrogen Peroxide results in decreased ATP biosynthetic process]], in Neurons, Cell Line, Tumor, Mitochondria (PMID 31306736)
- zinc protoporphyrin inhibits the reaction [coniferaldehyde inhibits the reaction [tert-Butylhydroperoxide results in increased cell death]], in Mouth, Cell Line, Tumor (PMID 26275128)
- zinc protoporphyrin inhibits the reaction [Curcumin inhibits the reaction [quinocetone results in increased cell death]], in Hepatocytes, Cell Line, Transformed (PMID 27375190)
- zinc protoporphyrin inhibits the reaction [Hemin inhibits the reaction [Rotenone results in increased cell death]], in Neurons, Cell Line, Tumor (PMID 24451142)
- zinc protoporphyrin inhibits the reaction [Quercetin inhibits the reaction [Acetaminophen results in increased cell death]], in Liver, Cell Line (PMID 25881548)
- zinc protoporphyrin inhibits the reaction [Quercetin inhibits the reaction [clivorine results in increased cell death]], in Liver, Cell Line (PMID 25881548)
- zinc protoporphyrin inhibits the reaction [Resveratrol inhibits the reaction [Rotenone results in increased cell death]], in Neurons, Cell Line, Tumor (PMID 24451142)
- zinc protoporphyrin inhibits the reaction [rutecarpine inhibits the reaction [tert-Butylhydroperoxide results in increased cell death]], in Hep G2 Cells (PMID 28025122)
- zinc protoporphyrin inhibits the reaction [Duloxetine Hydrochloride inhibits the reaction [Rotenone results in increased cell growth]], in Neurons, Cell Line, Tumor (PMID 29134401)
- zinc protoporphyrin inhibits the reaction [Curcumin inhibits the reaction [quinocetone results in decreased cell population proliferation]], in Hepatocytes, Cell Line, Transformed (PMID 27375190)
- zinc protoporphyrin promotes the reaction [quinocetone results in decreased cell population proliferation], in Hepatocytes, Cell Line, Transformed (PMID 27375190)
- zinc protoporphyrin inhibits the reaction [mono-(2-ethylhexyl)phthalate results in decreased cell redox homeostasis], in Kidney Tubules, Proximal, Cell Line (PMID 36696656)
- zinc protoporphyrin affects the reaction [lead acetate results in increased cellular response to lead ion], in Leukocytes, Mononuclear, Cells, Cultured (PMID 22839698)
- zinc protoporphyrin promotes the reaction [Hemin results in decreased energy homeostasis], in HL-60 Cells (PMID 31356851)
- zinc protoporphyrin promotes the reaction [[Hemin results in decreased energy homeostasis] which results in decreased abundance of Adenosine Triphosphate], in HL-60 Cells (PMID 31356851)
- zinc protoporphyrin promotes the reaction [N-methyl-4-aminoantipyrine promotes the reaction [Hemin results in decreased energy homeostasis]], in HL-60 Cells (PMID 31356851)
- zinc protoporphyrin promotes the reaction [N-methyl-4-aminoantipyrine promotes the reaction [[Hemin results in decreased energy homeostasis] which results in decreased abundance of Adenosine Triphosphate]], in HL-60 Cells (PMID 31356851)
- zinc protoporphyrin inhibits the reaction [Quercetin inhibits the reaction [Ethanol results in decreased glutathione biosynthetic process]], in Hepatocytes, Cells, Cultured (PMID 17433488)
- zinc protoporphyrin promotes the reaction [Ethanol results in decreased glutathione biosynthetic process], in Hepatocytes, Cells, Cultured (PMID 17433488)
- [Lead affects inorganic ion homeostasis] which results in increased abundance of zinc protoporphyrin, in Blood (PMID 22923205)
- zinc protoporphyrin inhibits the reaction [HMOX1 protein results in increased iron import into cell], in Kidney Tubules, Proximal, Cell Line (PMID 36696656)
- zinc protoporphyrin inhibits the reaction [mono-(2-ethylhexyl)phthalate results in increased iron import into cell], in Kidney Tubules, Proximal, Cell Line (PMID 36696656)
- zinc protoporphyrin promotes the reaction [Ethanol results in increased lipid catabolic process], in Hepatocytes, Cells, Cultured (PMID 17433488)
- [Lead affects metal ion homeostasis] which results in increased abundance of zinc protoporphyrin, in Blood (PMID 21241821)
- zinc protoporphyrin inhibits the reaction [atractylenolide I inhibits the reaction [1-Methyl-4-phenylpyridinium results in increased negative regulation of cell population proliferation]], in Dopaminergic Neurons, Cell Line, Tumor (PMID 28481321)
- zinc protoporphyrin inhibits the reaction [mono-(2-ethylhexyl)phthalate results in increased negative regulation of glutathione biosynthetic process], in Kidney Tubules, Proximal, Cell Line (PMID 36696656)
- zinc protoporphyrin promotes the reaction [olaquindox results in increased negative regulation of mitotic cell cycle], in Hep G2 Cells (PMID 28757460)
- [zinc protoporphyrin affects the susceptibility to N-methyl-4-aminoantipyrine] which results in decreased positive regulation of apoptotic process, in HL-60 Cells (PMID 31356851)
- zinc protoporphyrin inhibits the reaction [Cisplatin results in increased positive regulation of apoptotic process], in Prostate, Cell Line, Tumor (PMID 27815112)
- zinc protoporphyrin promotes the reaction [sodium arsenite results in increased positive regulation of apoptotic process], in Kidney Tubules, Proximal, Epithelial Cells, Cell Line (PMID 26404762)
- zinc protoporphyrin results in increased positive regulation of apoptotic process, in Prostate, Cell Line, Tumor (PMID 27815112)
- [zinc protoporphyrin results in increased susceptibility to Hemin] which results in increased positive regulation of apoptotic process, in HL-60 Cells (PMID 31356851)
- zinc protoporphyrin inhibits the reaction [2''-galloylhyperin inhibits the reaction [Hydrogen Peroxide results in increased positive regulation of cell death]], in Hep G2 Cells (PMID 28213291)
- zinc protoporphyrin inhibits the reaction [Arsenic Trioxide results in increased positive regulation of cell death], in B-Lymphocytes, Cell Line, Tumor (PMID 27829220)
- zinc protoporphyrin inhibits the reaction [Chlorogenic Acid inhibits the reaction [Acetaminophen results in increased positive regulation of cell death]], in Liver, Hepatocytes, Cell Line (PMID 29136249)
- zinc protoporphyrin promotes the reaction [Arsenic Trioxide results in increased positive regulation of cell death], in Myeloid Progenitor Cells, Cell Line, Tumor (PMID 25003661)
- zinc protoporphyrin promotes the reaction [camphorquinone results in increased positive regulation of cell death], in Dental Pulp (PMID 26658076)
- zinc protoporphyrin promotes the reaction [Cisplatin results in increased positive regulation of cell death], in Stomach, Epithelium, Cell Line, Tumor (PMID 22490514)
- zinc protoporphyrin promotes the reaction [ALB protein results in increased positive regulation of cell population proliferation], in Hepatic Stellate Cells (PMID 21163135)
- [Tretinoin results in increased positive regulation of neutrophil differentiation] inhibits the reaction [zinc protoporphyrin promotes the reaction [[N-methyl-4-aminoantipyrine results in increased susceptibility to Hemin] which results in increased positive regulation of cytolysis]], in HL-60 Cells (PMID 31356851)
- [Tretinoin results in increased positive regulation of neutrophil differentiation] inhibits the reaction [[zinc protoporphyrin results in increased susceptibility to Hemin] which results in increased positive regulation of cytolysis], in HL-60 Cells (PMID 31356851)
- zinc protoporphyrin promotes the reaction [[N-methyl-4-aminoantipyrine results in increased susceptibility to Hemin] which results in increased positive regulation of cytolysis], in HL-60 Cells (PMID 31356851)
- [zinc protoporphyrin results in increased susceptibility to Hemin] which results in increased positive regulation of cytolysis, in HL-60 Cells (PMID 31356851)
- zinc protoporphyrin inhibits the reaction [mono-(2-ethylhexyl)phthalate results in increased positive regulation of ferroptosis], in Kidney Tubules, Proximal, Cell Line (PMID 36696656)
- zinc protoporphyrin promotes the reaction [Arsenic Trioxide results in increased positive regulation of JUN kinase activity], in Cell Line, Tumor (PMID 21327864)
- zinc protoporphyrin inhibits the reaction [mono-(2-ethylhexyl)phthalate results in increased positive regulation of lipid catabolic process], in Kidney Tubules, Proximal, Cell Line (PMID 36696656)
- zinc protoporphyrin promotes the reaction [sodium arsenite results in decreased positive regulation of mitochondrion organization], in Kidney Tubules, Proximal, Epithelial Cells, Cell Line (PMID 26404762)
- [zinc protoporphyrin affects the susceptibility to N-methyl-4-aminoantipyrine] which results in decreased positive regulation of necrotic cell death, in HL-60 Cells (PMID 31356851)
- [Tretinoin results in increased positive regulation of neutrophil differentiation] inhibits the reaction [zinc protoporphyrin results in increased susceptibility to Hemin], in HL-60 Cells (PMID 31356851)
- [Tretinoin results in increased positive regulation of neutrophil differentiation] which results in decreased susceptibility to zinc protoporphyrin, in HL-60 Cells (PMID 31356851)
- zinc protoporphyrin promotes the reaction [Arsenic Trioxide results in increased positive regulation of p38MAPK cascade], in Cell Line, Tumor (PMID 21327864)
- zinc protoporphyrin promotes the reaction [Arsenic Trioxide results in increased positive regulation of p38MAPK cascade], in B-Lymphocytes, Cell Line, Tumor (PMID 27829220)
- zinc protoporphyrin results in increased positive regulation of p38MAPK cascade, in B-Lymphocytes, Cell Line, Tumor (PMID 27829220)
- zinc protoporphyrin inhibits the reaction [Plant Extracts results in increased positive regulation of prostaglandin biosynthetic process], in Gingiva, Keratinocytes, Cells, Cultured (PMID 25051199)
- zinc protoporphyrin inhibits the reaction [mono-(2-ethylhexyl)phthalate results in increased positive regulation of reactive oxygen species biosynthetic process], in Kidney Tubules, Proximal, Cell Line (PMID 36696656)
- zinc protoporphyrin promotes the reaction [sodium arsenite results in increased positive regulation of reactive oxygen species biosynthetic process], in Kidney Tubules, Proximal, Epithelial Cells, Cell Line (PMID 26404762)
- zinc protoporphyrin promotes the reaction [[Arsenic Trioxide results in increased abundance of Reactive Oxygen Species] which results in increased programmed cell death in response to reactive oxygen species], in Cell Line, Tumor (PMID 21327864)
- [zinc protoporphyrin results in increased abundance of Reactive Oxygen Species] which results in increased programmed cell death in response to reactive oxygen species, in Cell Line, Tumor (PMID 21327864)
- zinc protoporphyrin inhibits the reaction [Duloxetine Hydrochloride inhibits the reaction [Rotenone results in increased reactive oxygen species biosynthetic process]], in Neurons, Cell Line, Tumor (PMID 29134401)
- zinc protoporphyrin inhibits the reaction [rutecarpine inhibits the reaction [tert-Butylhydroperoxide results in increased reactive oxygen species biosynthetic process]], in Hep G2 Cells (PMID 28025122)
- zinc protoporphyrin inhibits the reaction [Diazoxide inhibits the reaction [Oxygen deficiency results in increased reactive oxygen species metabolic process]], in Placenta, Cell Line, Tumor (PMID 25371888)
- zinc protoporphyrin inhibits the reaction [kahweol inhibits the reaction [Hydrogen Peroxide affects regulation of mitochondrial membrane potential]], in Neurons, Cell Line, Tumor, Mitochondrial Membranes (PMID 31306736)
